A KEGG ortholog group

This ortholog is small nucleolar RNA SNORD13.
KEGG ortholog K26291
Symbol: SNORD13, U13

## Genes in model organisms
* Homo sapiens (human): SNORD13F, SNORD13G, SNORD13I, SNORD13C, SNORD13D, SNORD13H, SNORD13B-1, SNORD13E, SNORD13B-2, SNORD13J, 124900893, 124900894, 124900895, 124900896, 124900897, 124900898, 124900899, 124900900, 124900901, 124900902, 124900903, 124900904, 124900905, 124900906, 124900907, 124900908, 124900909, 124900910, 124900911, 124901196, 124901197, 124901198, 124901199, 124901200, 124901201, 124901202, 124901203, 124901204, 124901205, 124901206, 124901207, 124901208, 124901209, 124901210, 124901211, 124901212, 124901213, 124901527, 124901528, 124901529, 124901530, 124901531, 124901532, 124901533, 124901534, 124901535, 124901536, 124901537, 124901538, 124901539, 124901540, 124901541, 124901542, 124901543, 124901544, 124901545, 124901827, 124901828, 124901829, 124901830, 124901831, 124901832, 124901833, 124901834, 124901835, 124901836, 124901837, 124901838, 124901839, 124901841, 124901842, 124901843, 124901844, 124901846, 124901847, 124901848, 124901850, 124901854, 124902079, 124902080, 124902081, 124902082, 124902083, 124902084, 124902085, 124902087, 124902088, 124902089, 124902090, 124902091, 124902094, 124902095, 124902339, 124902340, 124902341, 124902342, 124902343, 124902344, 124902345, 124902346, 124902347, 124902348, 124902349, 124902352, 124902353, 124902574, 124902575, 124902576, 124902577, 124902578, 124902579, 124902580, 124902581, 124902582, 124902583, 124902584, 124902585, 124902586, 124902587, 124902588, 124902589, 124902825, 124902826, 124902827, 124902828, 124902829, 124902830, 124902831, 124902832, 124902833, 124902834, 124902835, 124902836, 124902839, 124902840, 124903101, 124903102, 124903103, 124903104, 124903105, 124903106, 124903107, 124903108, 124903110, 124903111, 124903113, 124903114, 124903116, 124903119, 124903258, 124903259, 124903260, 124903261, 124903262, 124903263, 124903264, 124903265, 124903266, 124903267, 124903268, 124903269, 124903270, 124903424, 124903425, 124903426, 124903427, 124903428, 124903431, 124903596, 124903598, 124903599, 124903600, 124903601, 124903602, 124903604, 124903605, 124903606, 124903607, 124903609, 124903610, 124903611, 124903612, 124903784, 124903785, 124903786, 124903787, 124903789, 124903790, 124903791, 124903792, 124903793, 124903794, 124903795, 124903796, 124903797, 124903798, 124903799, 124903800, 124903801, 124903802, 124903803, 124903805, 124903806, 124904116, 124904117, 124904118, 124904120, 124904121, 124904123, 124904124, 124904125, 124904127, 124904128, 124904129, 124904130, 124904365, 124904366, 124904367, 124904368, 124904369, 124904370, 124904371, 124904373, 124904378, 124904795, 124904796, 124904797, 124904798, 124904810, 124904811, 124904812, 124904813, 124904814, 124904815, 124904816, 124904817, 124904818, 124904819, 124904820, 124904821, 124904822, 124904823, 124904824, 124904825, 124904826, 124904827, 124904828, 124904829, 124904830, 124904831, 124904832, 124904833, 124904834, 124904835, 124904836, 124904837, 124904838, 124904839, 124904840, 124904842, 124904843, 124904847, 124904848, 124904853, 124904976, 124904978, 124904979, 124904980, 124905070, 124905071, 124905072, 124905073, 124905074, 124905157, 124905158, 124905159, 124905269, 124905270, 124905271, 124905272, 124905273, 124905275, 124905276, 124905277, 124905278, 124905279, 124905280, 124905282, 124905283, 124905328, 124905404, 124905419, 124905420, 124905439, 124905520, 124905594, 124906145, 124906146, 124906147, 124906148, 124906149, 124906150, 124906151, 124906152, 124906153, 124906154, 124906155, 124906156, 124906158, 124906159, 124906160, 124906161, 124906162, 124906163, 124906164, 124906165, 124906166, 124906167, 124906169, 124906170, 124906171, 124906172, 124906173, 124906176, 124906177, 124906178, 124906179, 124906180, 124906181, 124906184, 124906185, 124906347, 124906348, 124906349, 124906350, 124906351, 124906352, 124906353, 124906354, 124906355, 124906356, 124906357, 124906358, 124906360, 124906361, 124906362, 124906363, 124906364, 124906366, 124906367, 124906368, 124906369, 124906370, 124906371, 124906372, SNORD13
* Mus musculus (house mouse): Snord13, Gm57518, Gm57529, Gm57561, Gm57576, Gm57646, Gm57657, Gm57664, Gm57681, Gm57719, Gm57744, Gm57745, Gm57746, Gm57763, Gm57764
* Rattus norvegicus (rat): Snord13l1, 120094949, 120095468, 120095469, 120095778, 120095779, 120096425, 120096426, Snord13, 120098010, 120098710, 120100481, 120100482, 120100484, 120102098, 120102099, 120102746
